MNXR129763: spermine oxidase

Reaction: N,N'-Bis(3-aminopropyl)-trans-2-butene-1,4-diamine + H(+) + O2 + H2O = trans-N-(3-aminopropyl)but-2-ene-1,4-diamine + H2O2 + 3-aminopropanal
Mass and charge balanced.
Compounds:
- N,N'-Bis(3-aminopropyl)-trans-2-butene-1,4-diamine (MNXM164923; sabiorkM:25394), C10H24N4, charge 0, SMILES NCCCNC/C=C/CNCCCN
- H(+) (MNXM1; mnx:PROTON), H, charge 1, SMILES [H+]
- O2 (MNXM735438; chebi:15379), O2, charge 0, SMILES O=O
- H2O (WATER; mnx:WATER), H2O, charge 0, SMILES [H]O[H]
- trans-N-(3-aminopropyl)but-2-ene-1,4-diamine (MNXM731425; chebi:48013), C7H17N3, charge 0, SMILES NC/C=C/CNCCCN
- H2O2 (MNXM732620; chebi:16240), H2O2, charge 0, SMILES [H]OO[H]
- 3-aminopropanal (MNXM736082; chebi:58374), C3H8NO, charge 1, SMILES [NH3+]CCC=O
EC numbers: 1.5.3.16 (spermine oxidase)

The same reaction in each source database:
- SABIO-RK 10488: H2O + O2 + N,N'-Bis(3-aminopropyl)-trans-2-butene-1,4-diamine = H2O2 + 3-Aminopropanal + N-(3-Aminopropyl)-trans-2-butene-1,4-diamine
